# RGA1

Organism: Saccharomyces cerevisiae S288C
Source: Gene Ontology annotations (SGD)

Regulated targets (1):
- CDC42 (S000004219), Rho family GTPase CDC42: target of GTPase activator activity, direct assay, PMID 12455995; target of GTPase activator activity, direct assay, PMID 18166650; target of GTPase activator activity, direct assay, PMID 7498791

Regulator gene: S000005653, GTPase-activating protein RGA1
